Glucocorticoid biosynthesis in Rattus norvegicus (Rat)

Class: Steroid biosynthesis

Member: Cytochrome P450 11B1, mitochondrial, gene Cyp11b1, UniProt P15393, EC 1.14.15.4
  a steroid + 2 reduced [adrenodoxin] + O2 + 2 H(+) => an 11beta-hydroxysteroid + 2 oxidized [adrenodoxin] + H2O [RHEA:15629] PMID:1562515, PMID:1765101, PMID:2738055
  21-hydroxyprogesterone + 2 reduced [adrenodoxin] + O2 + 2 H(+) => corticosterone + 2 oxidized [adrenodoxin] + H2O [RHEA:46104] PMID:1562515, PMID:1765101, PMID:2738055
  21-hydroxyprogesterone + 2 reduced [adrenodoxin] + O2 + 2 H(+) => 18-hydroxy-11-deoxycorticosterone + 2 oxidized [adrenodoxin] + H2O [RHEA:76151] PMID:1562515, PMID:2738055
  21-hydroxyprogesterone + 2 reduced [adrenodoxin] + O2 + 2 H(+) => 19-hydroxy-11-deoxycorticosterone + 2 oxidized [adrenodoxin] + H2O [RHEA:76155] PMID:1562515, PMID:1765101
  11-deoxycortisol + 2 reduced [adrenodoxin] + O2 + 2 H(+) => cortisol + 2 oxidized [adrenodoxin] + H2O [RHEA:46100] PMID:1562515
  cortisol + 2 reduced [adrenodoxin] + O2 + 2 H(+) => 18-hydroxycortisol + 2 oxidized [adrenodoxin] + H2O [RHEA:76019] PMID:1562515
  11-deoxycortisol + 2 reduced [adrenodoxin] + O2 + 2 H(+) => 18-hydroxy-11-deoxycortisol + 2 oxidized [adrenodoxin] + H2O [RHEA:76163] PMID:1562515
  androst-4-ene-3,17-dione + 2 reduced [adrenodoxin] + O2 + 2 H(+) => 11beta-hydroxyandrost-4-ene-3,17-dione + 2 oxidized [adrenodoxin] + H2O [RHEA:84071]
  testosterone + 2 reduced [adrenodoxin] + O2 + 2 H(+) => 11beta,17beta-dihydroxyandrost-4-ene-3-one + 2 oxidized [adrenodoxin] + H2O [RHEA:86455]
  Cofactors: heme
  Location: Mitochondrion inner membrane; Peripheral membrane protein
  Evidence for the pathway: by similarity
Member: Steroid 17-alpha-hydroxylase/17,20 lyase, gene Cyp17a1, UniProt P11715, EC 1.14.14.19, 1.14.14.32
  a C21-steroid + reduced [NADPH--hemoprotein reductase] + O2 => a 17alpha-hydroxy-C21-steroid + oxidized [NADPH--hemoprotein reductase] + H2O + H(+) [RHEA:65760]
  progesterone + reduced [NADPH--hemoprotein reductase] + O2 => 17alpha-hydroxyprogesterone + oxidized [NADPH--hemoprotein reductase] + H2O + H(+) [RHEA:46308]
  pregnenolone + reduced [NADPH--hemoprotein reductase] + O2 => 17alpha-hydroxypregnenolone + oxidized [NADPH--hemoprotein reductase] + H2O + H(+) [RHEA:50236]
  17alpha-hydroxyprogesterone + reduced [NADPH--hemoprotein reductase] + O2 => androst-4-ene-3,17-dione + acetate + oxidized [NADPH--hemoprotein reductase] + H2O + 2 H(+) [RHEA:14753]
  17alpha-hydroxyprogesterone + reduced [NADPH--hemoprotein reductase] + O2 => 16alpha,17alpha-dihydroxyprogesterone + oxidized [NADPH--hemoprotein reductase] + H2O + H(+) [RHEA:53216]
  16alpha,17alpha-dihydroxyprogesterone + reduced [NADPH--hemoprotein reductase] + O2 => 6beta,16alpha,17alpha-trihydroxyprogesterone + oxidized [NADPH--hemoprotein reductase] + H2O + H(+) [RHEA:53220]
  17alpha-hydroxypregnenolone + reduced [NADPH--hemoprotein reductase] + O2 => 3beta-hydroxyandrost-5-en-17-one + acetate + oxidized [NADPH--hemoprotein reductase] + H2O + 2 H(+) [RHEA:50244]
  16alpha,17alpha-dihydroxypregnenolone + reduced [NADPH--hemoprotein reductase] + O2 => 3beta,16alpha-dihydroxy-androst-5-en-17-one + acetate + oxidized [NADPH--hemoprotein reductase] + H2O + 2 H(+) [RHEA:53224]
  3beta-hydroxyandrost-5-en-17-one + reduced [NADPH--hemoprotein reductase] + O2 => 3beta,16alpha-dihydroxy-androst-5-en-17-one + oxidized [NADPH--hemoprotein reductase] + H2O + H(+) [RHEA:47220]
  androst-4-ene-3,17-dione + reduced [NADPH--hemoprotein reductase] + O2 => 16alpha-hydroxyandrost-4-ene-3,17-dione + oxidized [NADPH--hemoprotein reductase] + H2O + H(+) [RHEA:53228]
  Cofactors: heme
  Regulation: Regulated predominantly by intracellular cAMP levels. The 17,20-lyase activity is stimulated by cytochrome b5, which acts as an allosteric effector increasing the Vmax of the lyase activity.
  Location: Endoplasmic reticulum membrane. Microsome membrane
  Evidence for the pathway: by similarity
